MNXR203501: reaction in the MetaNetX namespace

Reaction: acetyl-CoA (MNXM1104266) + L-Asparaginyl-tRNA(Asn) (MNXM741177) = N-acetyl-L-asparaginyl-tRNA(Asn) (MNXM1563493) + CoA (MNXM727276)
Not balanced or not checked.
Compounds:
- acetyl-CoA (MNXM1104266; chebi:57288), C23H34N7O17P3S, charge -4, SMILES CC(=O)SCCNC(=O)CCNC(=O)[C@H](O)C(C)(C)COP(=O)([O-])OP(=O)([O-])OC[C@H]1O[C@@H](N2C=NC3=C2N=CN=C3N)[C@H](O)[C@@H]1OP(=O)([O-])[O-]
- L-Asparaginyl-tRNA(Asn) (MNXM741177; biggM:asntrna), C14H19N7O5*, charge 1, SMILES [*]CC1OC(N2C=NC3=C2N=CN=C3N)C(OC(=O)C([NH3+])CC(N)=O)C1O
- N-acetyl-L-asparaginyl-tRNA(Asn) (MNXM1563493; rheaG:19810)
- CoA (MNXM727276; chebi:57287), C21H32N7O16P3S, charge -4, SMILES CC(C)(COP(=O)([O-])OP(=O)([O-])OC[C@H]1O[C@@H](N2C=NC3=C2N=CN=C3N)[C@H](O)[C@@H]1OP(=O)([O-])[O-])[C@@H](O)C(=O)NCCC(=O)NCCS

The same reaction in each source database:
- Rhea 82087: L-asparaginyl-tRNA(Asn) + acetyl-CoA = N-acetyl-L-asparaginyl-tRNA(Asn) + CoA
